iIS312_Amastigote: genome-scale metabolic model of Trypanosoma cruzi Dm28c
A model in the BiGG Models knowledgebase.

The model has 519 reactions, 606 metabolites and 312 genes. Metabolites by compartment: cytosol 265, mitochondria 150, peroxisome/glyoxysome 82, extracellular space 46, nucleus 33, endoplasmic reticulum 30.

Subsystems (reactions, genes):
- *Purine Metabolism: 53, 45
- Extracellular exchange: 45, 0
- *Transport, Extracellular: 34, 0
- Glycolysis/Gluconeogenesis: 29, 30
- *Fatty Acid Biosynthesis: 24, 10
- *Glycerophospholipid metabolism: 23, 20
- Pentose Phosphate Pathway: 20, 15
- Transport, Mitochondrial: 20, 0
- Transport, Extracellular: 18, 1
- *Transport, Mitochondrial: 15, 0
- *Fatty Acid Degradation: 15, 10
- *Pyrimidine Metabolism: 15, 10
- Transport, Glycosomal: 14, 0
- *Transport, Nuclear: 14, 0
- *Transport, Peroxisomal: 12, 0
- Citric Acid Cycle: 10, 12
- *Other: 10, 5
- Pyruvate Metabolism: 9, 9
- *Glutamate Metabolism: 9, 8
- *Inositol Phosphate metabolism: 9, 18
- Oxidative Phosphorylation: 8, 20
- *Steroid Biosynthesis: 8, 8
- *Valine, leucine, and isoleucine degradation: 7, 8
- *Alanine and Aspartate Metabolism: 6, 8
- *Cysteine Metabolism: 6, 4
- *Glycine, serine and threonine metabolism: 6, 6
- *Transport, Endoplasmic Reticular: 6, 0
- *Aminosugars metabolism: 5, 5
- *Fructose and mannose metabolism: 5, 6
- *Sphingolipid Metabolism: 5, 10
- Glutamate metabolism: 4, 2
- Proline Metabolism: 4, 2
- Other: 4, 7
- *Arginine and Proline Metabolism: 4, 4
- *Galactose metabolism: 4, 5
- *Glutathione Metabolism: 4, 3
- *Methionine Metabolism: 4, 6
- *Valine, leucine, and isoleucine biosynthesis: 3, 3
- Alanine and Aspartate Metabolism: 2, 2
- *Citrate Cycle (TCA): 2, 2
- *Phenylalanine, Tyrosine, Tryptophan biosynthesis: 2, 3
- *Urea Cycle: 2, 2
- Glycine, Serine, and Threonine Metabolism: 2, 2
- *Fatty Acid Synthesis: 2, 3
- *Glycerolipid Metabolism: 2, 2
- *Nicotinate and Nicotinamide Metabolism: 2, 2
- *Pyruvate metabolism: 2, 1
- *Caprolactam Degradation: 1, 1
- *Oxidative phosphorylation: 1, 3
- *Pentose and Glucuronate Interconversions: 1, 1
- *Pentose Phosphate Pathway: 1, 1
- *Tyrosine Metabolism: 1, 2
- Biomass and maintenance functions: 1, 0
- *Histidine Metabolism: 1, 1
- *Lysine Biosynthesis: 1, 2
- *Nitrogen metabolism: 1, 1
- *Streptomycin Biosynthesis: 1, 1

Biomass reaction BIOMASS_t_cruzi: 1.241 3-Phospho-D-glycerate + 2.097 Acetyl-CoA + 1.236 2-Oxoglutarate + 0.4281 L-Alanine + 0.2557 L-Arginine + 0.0932 L-Asparagine + 0.1728 L-Aspartate + 35.115 ATP C10H12N5O13P3 + 0.0672 L-Cysteine + 0.397 D-Erythrose 4-phosphate + 0.0565 Ergosterol + 0.428 Glyceraldehyde 3-phosphate + 0.712 Beta D glucose 6 phosphate C6H11O9P + 0.1458 L-Glutamine + 0.2134 L-Glutamate + 0.2297 Glycine + 0.1023 GMP + 33.475 H2O + 0.096 L-Histidine + 0.106 L-Isoleucine + 0.3271 L-Leucine + 0.1184 L-Lysine + 0.0804 L-Methionine + 3.015 Nicotinamide adenine dinucleotide + 14.405 Nicotinamide adenine dinucleotide phosphate - reduced + 8.066 Ammonium + 1.785 Oxaloacetate + 0.642 Phosphoenolpyruvate + 0.1049 L-Phenylalanine + 0.2059 L-Proline + 2.994 Pyruvate + 0.445 Alpha-D-Ribose 5-phosphate + 0.3193 L-Serine + 0.2134 L-Threonine + 0.0593 UMP + 0.255 L-Valine => 35.115 ADP C10H12N5O10P2 + 2.852 CO2 + 2.097 Coenzyme A + 33.475 H+ + 3.015 Nicotinamide adenine dinucleotide - reduced + 14.405 Nicotinamide adenine dinucleotide phosphate + 33.475 Phosphate